# nucleoside diphosphate kinase (Nucleoside diphosphate kinase, ndk, UniProt P0A763)

Organism: Escherichia coli K-12
Cofactors: Magnesium
EC: 2.7.4.6
Copies in the complex: 4

## Function
Involved in nucleoside diphosphate kinase activity. Major role in the synthesis of nucleoside triphosphates other than ATP. The ATP gamma phosphate is transferred to the NDP beta phosphate via a ping-pong mechanism, using a phosphorylated active-site intermediate.

## Reactions catalysed
Guanosine diphosphate + Adenosine triphosphate => Adenosine diphosphate + Guanosine triphosphate
dGDP + Adenosine triphosphate => Adenosine diphosphate + dGTP
dADP + Adenosine triphosphate => Adenosine diphosphate + dATP
Uridine 5'-diphosphate + Adenosine triphosphate => Uridine triphosphate + Adenosine diphosphate
dCDP + Adenosine triphosphate => Adenosine diphosphate + dCTP
dUDP + Adenosine triphosphate => Adenosine diphosphate + Deoxyuridine triphosphate
Adenosine triphosphate + dTDP => Adenosine diphosphate + Thymidine 5'-triphosphate